Curated chemical-gene interactions, Comparative Toxicogenomics Database
Organism: Rattus norvegicus

The compound results in increased expression of mRNA:
- Casp3 (PMID 19815060)

The compound results in increased expression of protein:
- Cyp2e1 (PMID 9118891)

The compound affects the expression of mRNA:
- Nefh (PMID 22954530)

Interactions in context:
- the compound binds to and results in increased expression of CYP2E1 protein (PMID 3337723)
- the compound inhibits the reaction [CYP2E1 protein results in increased reduction of Tirapazamine] (PMID 7710944)

Compound: 2-Propanol (MeSH D019840)
